EC 1.11.1.5: cytochrome-c peroxidase (BRENDA) (part 2 of 6)
Reaction: 2 ferrocytochrome c + H2O2 = 2 ferricytochrome c + 2 H2O

Natural substrates and products:
- Leishmania major peroxidase (LmP) exhibits both ascorbate and cytochrome c peroxidase activities, but cytochrome c is the natural substrate; Leishmania major [Jasion 2012a]
- investigation of the binding hot-spot residue Y39 in the weak protein complex of physiological redox partners yeast iso-1-cytochrome c and cytochrome c peroxidase, cytochrome c and cytochrome c peroxidase binding parameters; Saccharomyces cerevisiae [Volkov 2009]
- menaquinol pool-based origin of electrons that are transferred to CcpA; Shewanella oneidensis [Schuetz 2011]
- 2 ferrocytochrome c + H2O2 -> 2 ferricytochrome c + 2 H2O; Leishmania major, Saccharomyces cerevisiae, Saccharomyces cerevisiae Red Star, Zymomonas mobilis, Nitrosomonas europaea, Shewanella oneidensis, Saccharomyces cerevisiae ATCC 204508 [Jasion 2012a, Bidwai 2013, DiCarlo 2011, Charoensuk 2011, Jasion 2012b, Wolf 2018, van Son 2020]
- 2 ferrocytochrome c + H2O2 -> 2 ferricytochrome c + H2O; Geobacter sulfurreducens [Hoffmann 2009]
- cytochrome c + H2O2 -> ?; Saccharomyces cerevisiae [Hays Putnam 2009, Foshay 2009]
- ferrocytochrome c + H2O2 -> ferricytochrome c + H2O; Neisseria gonorrhoeae, Saccharomyces cerevisiae, Cryptococcus neoformans, Cryptococcus neoformans H99, Nitrosomonas europaea, Pseudomonas stutzeri, Pseudomonas aeruginosa [Turner 2003, Bidwai 2003, Kwon 2003, Giles 2005, Bradley 2004, Timoteo 2003, Guo 2004, Murphy 2008, Becker 2009]

Substrates and products:
- Ccp1 functions as a terminal electron acceptor for sulfhydryl oxidase Erv1; Saccharomyces cerevisiae [Dabir 2007]
- Leishmania major cytochrome c has an electropositive surface surrounding the exposed heme edge that serves as the docking site with redox partners. Kinetic assays performed with Leishmania major cytochrome c and the enzyme show that it is a much better substrate for LmP than horse heart cytochrome c; Leishmania major [Jasion 2012a]
- formation of a covalent link from Trp51 to the heme on reaction with H2O2; Saccharomyces cerevisiae [Pipirou 2009]
- investigation of an engineered channel mutant with the surrogate peptide (N-benzimidazole-propionic acid)-Gly-Ala-Ala (BzGAA), complete loss of functional activity in the BzGAA/ET channel mutant strongly supports proposals that the Trp-191 radical intermediate is required for efficient turnover of cyt c via the proposed ET pathway; Saccharomyces cerevisiae [Hays Putnam 2009]
- no oxidation of ferrocytochrome c of bacteria, no mammalian ferrocytochrome b, b5, c1; Saccharomyces pastorianus, Saccharomyces cerevisiae [Yonetani 1976]
- residues Tyr71 and Tyr236 contribute primarily to the EPR spectrum of the tyrosyl radical. The heme distal-side Trp51 is involved in the intramolecular electron transfer between Tyr71 and the heme and formation of Tyr71 and Tyr236 radicals is independent of the [Fe(IV)=O Trp191+] radical intermediate. Tyr71 radical is the reactive species with the guaiacol substrate. Surface-exposed residue Tyr236 is the other radical site; Saccharomyces cerevisiae [Miner 2014]
- the rate-limiting step involves a proton-coupled single electron reduction of a high valent iron species centered on the low-potential heme. Reduction shifts the pKa's of at least two amino acids. Loop 1 shifts during the rate-limiting step, changing the environment of residue His81; Shewanella oneidensis [Frato 2016]
- 1-methoxynaphthalene + H2O2 -> Russig's blue + 2 H2O; Saccharomyces cerevisiae [Erman 2013]
- 2 ferrocytochrome c + H2O2 -> 2 ferricytochrome c + 2 H2O; Nitrosomonas europaea, Shewanella oneidensis [Frato 2016]
- 2 ferrocytochrome c + H2O2 -> 2 ferricytochrome c + 2 H2O (activity with wild-type cytochrome c from Leishmania major and reduced activity with mutant cytochrome c R24A and K98A, no activity with cyt c mutant R24A/K98A); Leishmania major [Jasion 2012b]
- 2 ferrocytochrome c + H2O2 -> 2 ferricytochrome c + 2 H2O (via intermediate compound I formation. The rate-limiting step in CcP compound I formation is the binding of hydrogen peroxide to the heme iron rather than the redox chemistry involved in compound I formation); Saccharomyces cerevisiae [Bidwai 2013]
- 2 ferrocytochrome c + H2O2 -> 2 ferricytochrome c + H2O; Marinobacter nauticus, Marinobacter nauticus 617, Paracoccus denitrificans, Nitrosomonas europaea [Alves 1999, Gilmour 1993, Shimizu 2001]
- 2 ferrocytochrome c + H2O2 -> 2 ferricytochrome c + H2O (Pseudomonas aeruginosa cytochrome c-551); Pseudomonas stutzeri, Pseudomonas stutzeri 9721 [Goodhew 1990]
- 2 ferrocytochrome c + H2O2 -> 2 ferricytochrome c + H2O (horse cytochrome c); Paracoccus denitrificans [Goodhew 1990]
- 2,2'-azino-bis(3-ethylbenzthiazoline-6-sulfonic acid) + H2O2 -> ?; Geobacter sulfurreducens [Hoffmann 2009]
- 2,2'-azino-bis(3-ethylenbenzthiazoline-6-sulfonic acid) + H2O2 -> ?; Geobacter sulfurreducens, Geobacter sulfurreducens DSM 12127 [Seidel 2012]
- 2,2-azinobis(3-ethylbenzthiazolinesulfonic acid) + H2O2 -> ?; Shewanella oneidensis [Schuetz 2011]
- 2-aminothiazole + H2O2 -> ? (modified enzyme); Saccharomyces cerevisiae [Musah 1997]
- acrylonitrile + H2O2 -> ? + H2O; Saccharomyces cerevisiae [Chinchilla 2014]
- ascorbate + H2O2 -> dehydroascorbate + H2O; Saccharomyces pastorianus, Saccharomyces cerevisiae [Yonetani 1976, Yonetani 1965, Murphy 2008]
- azo violet + H2O2 -> ? + H2O; Saccharomyces cerevisiae [Field 2017]
- azurin + H2O2 -> oxidized azurin + ? (blue copper protein); Pseudomonas aeruginosa, Pseudomonas denitrificans (nom. rej.) [Foote 1983, Coulson 1979]
- brillant blue + H2O2 -> ? + H2O; Saccharomyces cerevisiae [Field 2017]
- cytochrome c + H2O2 -> ?; Saccharomyces cerevisiae [Murphy 2008]
- cytochrome c + H2O2 -> ? (the reaction with hydrogen peroxide of the W51H/H52L mutant is much slower compared to those of the mutant W51H and W51H/H52W); Saccharomyces cerevisiae [Foshay 2009]
- ferrocyanide + H2O2 -> ferricyanide + OH-; Saccharomyces pastorianus, Saccharomyces cerevisiae [Yonetani 1976]
- ferrocytochrome c + CN- -> ? (dominant binding pathway for H52L mutant, biphasic reaction); Saccharomyces cerevisiae [Bidwai 2003]
- ferrocytochrome c + H2O2 -> ferricytochrome c + 2 H2O; Saccharomyces cerevisiae [Nakani 2006b]
- ferrocytochrome c + H2O2 -> ferricytochrome c + H2O; Pseudomonas aeruginosa, Escherichia coli, Saccharomyces cerevisiae, Paracoccus pantotrophus, Paracoccus pantotrophus LMD 52.44, Campylobacter jejuni, Campylobacter jejuni 81-176 [Lee 2007, Baron 2007, Echalier 2008, Pearl 2008, Pauleta 2008, Dabir 2007, Bingham-Ramos 2008, Metcalfe 2008, Partridge 2007]
- ferrocytochrome c + H2O2 -> ferricytochrome c + H2O (antioxidant defense); Cryptococcus neoformans, Cryptococcus neoformans H99 [Giles 2005]
- ferrocytochrome c + H2O2 -> ferricytochrome c + H2O (horse heart); Pseudomonas aeruginosa, Acidithiobacillus thiooxidans, Rhodobacter capsulatus [Ellfolk 1983, Tano 1977, De Smet 2001]
- ferrocytochrome c + H2O2 -> ferricytochrome c + H2O (investigation of the catalytic mechanism); Pseudomonas aeruginosa [Becker 2009]
- ferrocytochrome c + H2O2 <=> ferricytochrome c + H2O; Saccharomyces cerevisiae [Yonetani 1965]
- ferrocytochrome c + H2O2 => ferricytochrome c + H2O; Saccharomyces cerevisiae [Erman 1998, Erman 2002, Savenkova 2001]
- ferrocytochrome c + H2O2 => ferricytochrome c + H2O (H2O2 can be substituted by ethyl peroxide); Saccharomyces pastorianus, Saccharomyces cerevisiae [Yonetani 1976]
- ferrocytochrome c + H2O2 => ferricytochrome c + H2O (horse heart); Saccharomyces pastorianus, Saccharomyces cerevisiae, Paracoccus denitrificans [Yonetani 1976, Gilmour 1994]
- ferrocytochrome c + H2O2 => ferricytochrome c + H2O (yeast); Saccharomyces pastorianus, Saccharomyces cerevisiae [Yonetani 1976]
- ferrocytochrome c + HCN -> ? (dominant binding pathway for wild-type enzyme); Saccharomyces cerevisiae [Bidwai 2003]
- ferrocytochrome c + menadione -> ferricytochrome + oxidized menadione (menadione can be substituted by 1,4-naphthoquinone); Acidithiobacillus thiooxidans [Tano 1977]
- ferrocytochrome c2 + H2O2 -> ferricytochrome c2 + OH-; Rhodobacter capsulatus [De Smet 2001]
- ferrocytochrome c4 + H2O2 -> ferricytochrome c4 + OH-; Pseudomonas denitrificans (nom. rej.) [Coulson 1979]
- ferrocytochrome c550 + H2O2 <=> ferricytochrome c550 + H2O; Paracoccus denitrificans [Gilmour 1994]
- ferrocytochrome c551 + H2O2 -> ferricytochrome c551 + OH-; Pseudomonas aeruginosa, Pseudomonas denitrificans (nom. rej.) [Foote 1983, Coulson 1979]
- ferrocytochrome c552 + H2O2 -> ferricytochrome c552 + OH-; Marinobacter nauticus, Marinobacter nauticus 617 [Alves 1999]
- ferrocytochrome c553 + H2O2 -> ferriytochrome c553 + OH-; Nitrosomonas europaea [Arciero 1994]
- ferrocytochrome c555 + H2O2 -> ferricytochrome c555 + OH-; Paracoccus denitrificans [Gilmour 1994]
- ferrocytochrome c555 + H2O2 -> ferriytochrome c555 + OH-; Methylococcus capsulatus [Zahn 1997]
- guaiacol + H2O2 -> 2-methoxy-cyclohexa-2,5-dienone + H2O; Saccharomyces pastorianus, Saccharomyces cerevisiae [Yonetani 1976, Yonetani 1965, Murphy 2008]
- horse ferrocytochrome c + H2O2 <=> horse ferricytochrome c + H2O; Rhodobacter capsulatus, Rhodobacter capsulatus B10 [Hu 1998]
- horse heart ferrocytochrome c + H2O2 -> horse heart ferricytochrome c + H2O; Paracoccus pantotrophus, Paracoccidioides brasiliensis, Paracoccidioides brasiliensis Pb01 / ATCC MYA 826 [Paes de Sousa 2008, Dantas 2008]
- horse heart ferrocytochrome c + H2O2 <=> horse heart ferricytochrome c + H2O; Saccharomyces cerevisiae [Guo 2004]
- hydroquinone + H2O2 -> benzoquinone + H2O; Saccharomyces pastorianus, Saccharomyces cerevisiae [Yonetani 1976]
- iso-1 ferrocytochrome c + H2O2 -> ?; Saccharomyces cerevisiae [Pearl 2007]
- iso-1 ferrocytochrome c + H2O2 -> ? (C102T); Saccharomyces cerevisiae [Pearl 2008]
- iso-1 ferrocytochrome c mutant C102T + H2O2 -> iso-1 ferricytochrome c mutant C102T + 2 H2O; Saccharomyces cerevisiae [Bidwai 2013]
- iso-1-cytochrome c + ? -> ?; Saccharomyces cerevisiae [Volkov 2009]
- isoniazid + H2O2 -> ?; Saccharomyces cerevisiae [Metcalfe 2008]
- NADH + H2O2 -> NAD+ + H2O; Acidithiobacillus thiooxidans [Tano 1977]
- NADPH + H2O2 -> NADP+ + H2O; Acidithiobacillus thiooxidans [Tano 1977]
- pyrogallol + H2O2 -> ?; Saccharomyces pastorianus, Saccharomyces cerevisiae [Yonetani 1976, Yonetani 1965]
- Reactive Black 5 + H2O2 -> ? + H2O; Saccharomyces cerevisiae [Field 2017]
- reduced cytochrome c2 + H2O2 -> oxidized cytochrome c2 + H2O; Rhodobacter capsulatus, Rhodobacter capsulatus B10 [Hu 1998]
- reduced cytochrome c551 + H2O2 -> oxidized cytochrome c551 + H2O; Pseudomonas aeruginosa [Hsiao 2007]
- reduced horse cytochrome c + H2O2 -> oxidized horse cytochrome c + H2O; Rhodobacter capsulatus, Rhodobacter capsulatus B10 [Hu 1998]
- reduced pseudoazurin + H2O2 -> oxidized pseudoazurin + H2O; Paracoccus pantotrophus [de Sousa 2007]
- Rhodobacter capsulatus ferrocytochrome c + H2O2 <=> Rhodobacter capsulatus ferricytochrome c + H2O; Rhodobacter capsulatus, Rhodobacter capsulatus B10 [Hu 1998]
- Rhodobacter capsulatus ferrocytochrome c2 + H2O2 <=> Rhodobacter capsulatus ferricytochrome c2 + H2O; Rhodobacter capsulatus, Rhodobacter capsulatus B10 [Hu 1998]
- veratryl alcohol + H2O2 -> veratraldehyde + H2O; Saccharomyces cerevisiae [Field 2017]
- yeast ferrocytochrome c + H2O2 <=> yeast ferricytochrome c + H2O; Saccharomyces cerevisiae [Guo 2004]

Cofactors:
- cytochrome c (holo CcP binds cytochrome c with micromolar affinity. For apo CcP, the interaction with cytochrome c is completely abolished); Saccharomyces cerevisiae [Sterckx 2014]
- cytochrome c (study on both chemical shift perturbations and paramagnetic relaxation enhancements effects in the NMR spectrum of CcP generated in the presence of spin-labelled cytochrome c); Saccharomyces cerevisiae [Schilder 2014]
- cytochrome c (thermodynamic affinity constants for binding the first and second cytochrome c are KI 0.0000001 per M, KII 0.0001 per M. Cytochrome c binds at the weaker-binding site with relatively great affinity, and places upper bounds on the contributions of repulsion between the two cytochrome c of the ternary complex); Saccharomyces cerevisiae [Page 2015]
- heme; Saccharomyces cerevisiae, Geobacter sulfurreducens, Leishmania major [Meharenna 2010, Seidel 2012, Volkov 2013, Bidwai 2013, Erman 2013, Jasion 2012b]
- heme (Fe(III) reduction to Fe(IV) in heme cofactor, pH dependence of the reduction potential and heme binding site structure analysis of wild-type and mutant enzymes using photoreduction and spectroscopic methods, respectively, overview); Saccharomyces cerevisiae [DiCarlo 2011]
- heme (diheme cytochrome c peroxidase); Shewanella oneidensis [Schuetz 2011, Pulcu 2012]
- heme (diheme enzyme); Shewanella oneidensis [Wolf 2018]
- heme (diheme enzyme. L-heme is five-coordinate (5C) and (presumably) high-spin. H-heme is required for the L-heme to become 5C (no water or exogenous ligand bound)); Nitrosomonas europaea [Wolf 2018]
- heme (heme-associated peroxidase activity); Campylobacter jejuni [Bingham-Ramos 2008]
- heme (the enzyme bears three heme c-binding motifs); Zymomonas mobilis [Charoensuk 2011]

Metals and ions:
- catalytic center activity increases with ionic strength in the case of cytochrome c551, with horse heart cytochrome c, the catalytic center activity decreases exponentially; Pseudomonas stutzeri [Timoteo 2003]
- the enzyme is sensitive to increasing ionic strength; Leishmania major [Jasion 2012a]
- Ca2+ (a single, tightly bound, Ca2+ ion at the domain interface of both the fully oxidized and mixed-valence forms of the enzyme is absolutely required for catalytic activity, reduction of the electron-transferring (high-potential) heme in the presence of Ca2+ ions triggers substantial structural rearrangements around the active-site (low-potential) heme to allow substrate binding and catalysis); Pseudomonas aeruginosa [Echalier 2008]
- Ca2+ (pre-incubation with the cation has no effect on activity); Pseudomonas stutzeri [Timoteo 2003]
- Ca2+ (with added Ca2+, the peroxidatic heme is five-coordinate high-spin and active); Paracoccus pantotrophus [Pauleta 2008]
- Fe (2 hemes); Paracoccus denitrificans [Hu 1997]
- Fe (2 hemes per subunit); Nitrosomonas europaea [Shimizu 2001]
- Fe (static titration of ferric cytochrome c peroxidase with reduced azurin shows that only one of the two hemes in the enzyme seems to be readily reduced); Pseudomonas aeruginosa [Ronnberg 1981]
- Fe (two haeme groups); Paracoccus denitrificans [Gilmour 1993]
- Fe (two haemes per monomer, pyridine haemochrome spectra); Marinobacter nauticus [Alves 1999]
- Fe2+ (diheme cytochrome c peroxidase); Shewanella oneidensis [Schuetz 2011]
- Fe2+ (heme); Saccharomyces cerevisiae [Erman 2013]
- Iron (Fe(III) reduction to Fe(IV) in heme cofactor); Saccharomyces cerevisiae [DiCarlo 2011]
- Iron (heme); Saccharomyces cerevisiae, Leishmania major [Volkov 2013, Jasion 2012b]
- Iron (heme enzyme); Zymomonas mobilis [Charoensuk 2011]
- Iron (heme iron Fe(III)); Geobacter sulfurreducens, Saccharomyces cerevisiae [Seidel 2012, Bidwai 2013]
- Iron (heme prosthetic group); Pseudomonas denitrificans (nom. rej.), Acidithiobacillus thiooxidans, Saccharomyces pastorianus, Saccharomyces cerevisiae [Coulson 1979, Tano 1977, Yonetani 1976, Musah 1997, Vitello 1993]
- Iron heme prosthetic group; Pseudomonas stutzeri [Villalain 1984]
- Na+ (maximum turnover occurs at 50 mM NaCl); Paracoccus pantotrophus [Paes de Sousa 2008]

References:
[Villalain 1984] Villalain, J.; Moura, I.; Liu, M.C.; Payne, W.J.; LeGall, J.; Xavier, A.V.; Moura, J.J.G. NMR and electron-paramagnetic-resonance studies of a dihaem cytochrome from Pseudomonas stutzeri (ATCC 11607) (cytochrome c peroxidase) (1984), Eur. J. Biochem., 141, 305-312.
[Ellfolk 1983] Ellfolk, N.; Rönnberg, M.; Aasa, R.; Andreasson, L.E.; Vänngard, T. Properties and function of the two hemes in Pseudomonas cytochrome c peroxidase (1983), Biochim. Biophys. Acta, 743, 23-30.
[Foote 1983] Foote, N.; Thompson, A.C.; Barber, D.; Greenwood, C. Pseudomonas cytochrome C-551 peroxidase. A purification procedure and study of CO-binding kinetics (1983), Biochem. J., 209, 701-707.
[Coulson 1979] Coulson, A.F.W.; Oliver, R.I.C. Isolation and properties of cytochrome c peroxidase from Pseudomonas denitrificans (1979), Biochem. J., 181, 159-169.
[Tano 1977] Tano, T.; Sakai, K.; Sugio, T.; Imai, K. Purification and some properties of a ferrocytochrome c: hydrogen-peroxide oxidoreductase from Thiobacillus thiooxidans (1977), Agric. Biol. Chem., 41, 323-330.
[Yonetani 1976] Yonetani, T. Cytochrome C peroxidase (1976), The Enzymes, 3rd Ed. (Boyer, P. D. , ed. ), 13, 345-361.
[Yonetani 1965] Yonetani, T.; Ray, G.S. Studies on cytochrome c peroxidase. I. Purification and some properties (1965), J. Biol. Chem., 240, 4503-4508.
[Zahn 1997] Zahn, J.A.; Arciero, D.M.; Hooper, A.B.; Coats, J.R.; Dispirito, A.A. Cytochrome c peroxidase from Methylococcus capsulatus Bath (1997), Arch. Microbiol., 168, 362-372.
[Musah 1997] Musah, R.A.; Goodin, D.B. Introduction of novel substrate oxidation into cytochrome c peroxidase by cavity complementation: Oxidation of 2-aminothiazole and covalent modification of the enzyme (1997), Biochemistry, 36, 11665-11674.
[Vitello 1993] Vitello, L.B.; Erman, J.E.; Miller, M.A.; Wang, J.; Kraut, J. Effect of arginine-48 replacement on the reaction between cytochrome c peroxidase and hydrogen peroxide (1993), Biochemistry, 32, 9807-9818.
[Erman 1998] Erman, J.E.; Vitello, L.B. Cytochrome c peroxidase: a model heme protein (1998), J. Biochem. Mol. Biol., 31, 307-327.
[Erman 2002] Erman, J.E.; Vitello, L.B. Yeast cytochrome c peroxidase: mechanistic studies via protein engineering (2002), Biochim. Biophys. Acta, 1597, 193-220.
[Alves 1999] Alves, T.; Besson, S.; Duarte, L.C.; Pettigrew, G.W.; Girio, F.M.F.; Devreese, B.; Vandenberghe, I.; Van Beeumen, J.; Fauque, G.; Moura, I. A cytochrome c peroxidase from Pseudomonas nautica 617 active at high ionic strength: expression, purification and characterization (1999), Biochim. Biophys. Acta, 1434, 248-259.
[De Smet 2001] De Smet, L.; Pettigrew, G.W.; Van Beeumen, J.J. Cloning, overproduction and characterization of cytochrome c peroxidase from the purple phototrophic bacterium Rhodobacter capsulatus (2001), Eur. J. Biochem., 268, 6559-6568.
[Gilmour 1994] Gilmour, R.; Goodhew, C.F.; Pettigrew, G.W.; Prazeres, S.; Moura, J.J.G.; Moura, I. The kinetics of the oxidation of cytochrome c by Paracoccus cytochrome c peroxidase (1994), Biochem. J., 300, 907-914.
[Arciero 1994] Arciero, D.M.; Hooper, A.B. A di-heme cytochrome c peroxidase from Nitrosomonas europaea catalytically active in both the oxidized and half-reduced states (1994), J. Biol. Chem., 269, 11878-11886.
[Savenkova 2001] Savenkova, M.I.; Satterlee, J.D.; Erman, J.E.; Siems, W.F.; Helms, G.L. Expression, purification, characterization, and NMR studies of highly deuterated recombinant cytochrome c peroxidase (2001), Biochemistry, 40, 12123-12131.
[Turner 2003] Turner, S.; Reid, E.; Smith, H.; Cole, J. A novel cytochrome c peroxidase from Neisseria gonorrhoeae: a lipoprotein from a Gram-negative bacterium (2003), Biochem. J., 373, 865-873.
[Bidwai 2003] Bidwai, A.; Witt, M.; Foshay, M.; Vitello, L.B.; Satterlee, J.D.; Erman, J.E. Cyanide binding to cytochrome c peroxidase (H52L) (2003), Biochemistry, 42, 10764-10771.
[Kwon 2003] Kwon, M.; Chong, S.; Han, S.; Kim, K. Oxidative stresses elevate the expression of cytochrome c peroxidase in Saccharomyces cerevisiae (2003), Biochim. Biophys. Acta, 1623, 1-5.
[Giles 2005] Giles, S.S.; Perfect, J.R.; Cox, G.M. Cytochrome c peroxidase contributes to the antioxidant defense of Cryptococcus neoformans (2005), Fungal Genet. Biol., 42, 20-29.
[Bradley 2004] Bradley, A.L.; Chobot, S.E.; Arciero, D.M.; Hooper, A.B.; Elliott, S.J. A distinctive electrocatalytic response from the cytochrome c peroxidase of nitrosomonas europaea (2004), J. Biol. Chem., 279, 13297-13300.
[Timoteo 2003] Timoteo, C.G.; Tavares, P.; Goodhew, C.F.; Duarte, L.C.; Jumel, K.; Girio, F.M.; Harding, S.; Pettigrew, G.W.; Moura, I. Ca2+ and the bacterial peroxidases: the cytochrome c peroxidase from Pseudomonas stutzeri (2003), J. Biol. Inorg. Chem., 8, 29-37.
[Guo 2004] Guo, M.; Bhaskar, B.; Li, H.; Barrows, T.P.; Poulos, T.L. Crystal structure and characterization of a cytochrome c peroxidase-cytochrome c site-specific cross-link (2004), Proc. Natl. Acad. Sci. USA, 101, 5940-5945.
[Goodhew 1990] Goodhew, C.F.; Wilson, I.B.; Hunter, D.J.; Pettigrew, G.W. The cellular location and specificity of bacterial cytochrome c peroxidases (1990), Biochem. J., 271, 707-712.
[Gilmour 1993] Gilmour, R.; Goodhew, C.F.; Pettigrew, G.W.; Prazeres, S.; Moura, I.; Moura, J.J. Spectroscopic characterization of cytochrome c peroxidase from Paracoccus denitrificans (1993), Biochem. J., 294, 745-752.
[Hu 1997] Hu, W.; Van Driessche, G.; Devreese, B.; Goodhew, C.F.; McGinnity, D.F.; Saunders, N.; Fulop, V.; Pettigrew, G.W.; Van Beeumen, J.J. Structural characterization of Paracoccus denitrificans cytochrome c peroxidase and assignment of the low and high potential heme sites (1997), Biochemistry, 36, 7958-7966.
[Shimizu 2001] Shimizu, H.; Schuller, D.J.; Lanzilotta, W.N.; Sundaramoorthy, M.; Arciero, D.M.; Hooper, A.B.; Poulos, T.L. Crystal structure of Nitrosomonas europaea cytochrome c peroxidase and the structural basis for ligand switching in bacterial di-heme peroxidases (2001), Biochemistry, 40, 13483-13490.
[Hu 1998] Hu, W.; De Smet, L.; Van Driessche, G.; Bartsch, R.G.; Meyer, T.E.; Cusanovich, M.A.; Van Beeumen, J. Characterization of cytochrome c-556 from the purple phototrophic bacterium Rhodobacter capsulatus as a cytochrome-c peroxidase (1998), Eur. J. Biochem., 258, 29-36.
[Ronnberg 1981] Ronnberg, M.; Araiso, T.; Ellfolk, N.; Dunford, H.B. The reaction between reduced azurin and oxidized cytochrome c peroxidase from Pseudomonas aeruginosa (1981), J. Biol. Chem., 256, 2471-2474.
[Nakani 2006b] Nakani, S.; Viriyakul, T.; Mitchell, R.; Vitello, L.B.; Erman, J.E. Characterization of a covalently linked yeast cytochrome c-cytochrome c peroxidase complex: evidence for a single, catalytically active cytochrome c binding site on cytochrome c peroxidase (2006), Biochemistry, 45, 9887-9893.
[Lee 2007] Lee, Y.; Boycheva, S.; Brittain, T.; Boyd, P.D. Intramolecular electron transfer in the dihaem cytochrome c peroxidase of Pseudomonas aeruginosa (2007), Chembiochem, 8, 1440-1446.
[Baron 2007] Baron, R.; McCammon, J.A. Dynamics, hydration, and motional averaging of a loop-gated artificial protein cavity: the W191G mutant of cytochrome c peroxidase in water as revealed by molecular dynamics simulations (2007), Biochemistry, 46, 10629-10642.
[Pearl 2007] Pearl, N.M.; Jacobson, T.; Arisa, M.; Vitello, L.B.; Erman, J.E. Effect of single-site charge-reversal mutations on the catalytic properties of yeast cytochrome c peroxidase: mutations near the high-affinity cytochrome c binding site (2007), Biochemistry, 46, 8263-8272.
[Echalier 2008] Echalier, A.; Brittain, T.; Wright, J.; Boycheva, S.; Mortuza, G.B.; Fueloep, V.; Watmough, N.J. Redox-linked structural changes associated with the formation of a catalytically competent form of the diheme cytochrome c peroxidase from Pseudomonas aeruginosa (2008), Biochemistry, 47, 1947-1956.
[Pearl 2008] Pearl, N.M.; Jacobson, T.; Meyen, C.; Clementz, A.G.; Ok, E.Y.; Choi, E.; Wilson, K.; Vitello, L.B.; Erman, J.E. Effect of single-site charge-reversal mutations on the catalytic properties of yeast cytochrome c peroxidase: evidence for a single, catalytically active, cytochrome c binding domain (2008), Biochemistry, 47, 2766-2775.
[Pauleta 2008] Pauleta, S.R.; Lu, Y.; Goodhew, C.F.; Moura, I.; Pettigrew, G.W.; Shelnutt, J.A. Calcium-dependent heme structure in the reduced forms of the bacterial cytochrome c peroxidase from Paracoccus pantotrophus (2008), Biochemistry, 47, 5841-5850.
[Dabir 2007] Dabir, D.V.; Leverich, E.P.; Kim, S.K.; Tsai, F.D.; Hirasawa, M.; Knaff, D.B.; Koehler, C.M. A role for cytochrome c and cytochrome c peroxidase in electron shuttling from Erv1 (2007), EMBO J., 26, 4801-4811.
[Bingham-Ramos 2008] Bingham-Ramos, L.K.; Hendrixson, D.R. Characterization of two putative cytochrome c peroxidases of Campylobacter jejuni involved in promoting commensal colonization of poultry (2008), Infect. Immun., 76, 1105-1114.
[Metcalfe 2008] Metcalfe, C.; Macdonald, I.K.; Murphy, E.J.; Brown, K.A.; Raven, E.L.; Moody, P.C. The tuberculosis prodrug isoniazid bound to activating peroxidases (2008), J. Biol. Chem., 283, 6193-6200.
[de Sousa 2007] de Sousa, P.M.; Pauleta, S.R.; Goncalves, M.L.; Pettigrew, G.W.; Moura, I.; Dos Santos, M.M.; Moura, J.J. Mediated catalysis of Paracoccus pantotrophus cytochrome c peroxidase by P. pantotrophus pseudoazurin: kinetics of intermolecular electron transfer (2007), J. Biol. Inorg. Chem., 12, 691-698.
[Paes de Sousa 2008] Paes de Sousa, P.M.; Pauleta, S.R.; Rodrigues, D.; Simoes Goncalves, M.L.; Pettigrew, G.W.; Moura, I.; Moura, J.J.; Correia Dos Santos, M.M. Benefits of membrane electrodes in the electrochemistry of metalloproteins: mediated catalysis of Paracoccus pantotrophus cytochrome c peroxidase by horse cytochrome c: a case study (2008), J. Biol. Inorg. Chem., 13, 779-787.
[Hsiao 2007] Hsiao, H.C.; Boycheva, S.; Watmough, N.J.; Brittain, T. Activation of the cytochrome c peroxidase of Pseudomonas aeruginosa. The role of a heme-linked protein loop: a mutagenesis study (2007), J. Inorg. Biochem., 101, 1133-1139.
[Partridge 2007] Partridge, J.D.; Poole, R.K.; Green, J. The Escherichia coli yhjA gene, encoding a predicted cytochrome c peroxidase, is regulated by FNR and OxyR (2007), Microbiology, 153, 1499-1507.
[Dantas 2008] Dantas, A.S.; Andrade, R.V.; de Carvalho, M.J.; Felipe, M.S.; Campos, E.G. Oxidative stress response in Paracoccidioides brasiliensis: assessing catalase and cytochrome c peroxidase (2008), Mycol. Res., 112, 747-756.
[Murphy 2008] Murphy, E.J.; Metcalfe, C.L.; Basran, J.; Moody, P.C.; Raven, E.L. Engineering the substrate specificity and reactivity of a heme protein: creation of an ascorbate binding site in cytochrome c peroxidase (2008), Biochemistry, 47, 13933-13941.
[Hays Putnam 2009] Hays Putnam, A.M.; Lee, Y.T.; Goodin, D.B. Replacement of an electron transfer pathway in cytochrome c peroxidase with a surrogate peptide (2009), Biochemistry, 48, 1-3.
[Pipirou 2009] Pipirou, Z.; Guallar, V.; Basran, J.; Metcalfe, C.L.; Murphy, E.J.; Bottrill, A.R.; Mistry, S.C.; Raven, E.L. Peroxide-dependent formation of a covalent link between Trp51 and the heme in cytochrome c peroxidase (2009), Biochemistry, 48, 3593-3599.
[Foshay 2009] Foshay, M.C.; Vitello, L.B.; Erman, J.E. Relocation of the distal histidine in cytochrome c peroxidase: properties of CcP(W51H), CcP(W51H/H52W), and CcP(W51H/H52L) (2009), Biochemistry, 48, 5417-5425.
[Becker 2009] Becker, C.F.; Watmough, N.J.; Elliott, S.J. Electrochemical evidence for multiple peroxidatic heme states of the diheme cytochrome c peroxidase of Pseudomonas aeruginosa (2009), Biochemistry, 48, 87-95.
[Volkov 2009] Volkov, A.N.; Bashir, Q.; Worrall, J.A.; Ubbink, M. Binding hot spot in the weak protein complex of physiological redox partners yeast cytochrome C and cytochrome C peroxidase (2009), J. Mol. Biol., 385, 1003-1013.
[Hoffmann 2009] Hoffmann, M.; Seidel, J.; Einsle, O. CcpA from Geobacter sulfurreducens is a basic di-heme cytochrome c peroxidase (2009), J. Mol. Biol., 393, 951-965.
[Meharenna 2010] Meharenna, Y.T.; Doukov, T.; Li, H.; Soltis, S.M.; Poulos, T.L. Crystallographic and single-crystal spectral analysis of the peroxidase ferryl intermediate (2010), Biochemistry, 49, 2984-2986.
[Schuetz 2011] Schuetz, B.; Seidel, J.; Sturm, G.; Einsle, O.; Gescher, J. Investigation of the electron transport chain to and the catalytic activity of the diheme cytochrome c peroxidase CcpA of Shewanella oneidensis (2011), Appl. Environ. Microbiol., 77, 6172-6180.
[Jasion 2012a] Jasion, V.S.; Poulos, T.L. Leishmania major peroxidase is a cytochrome c peroxidase (2012), Biochemistry, 51, 2453-2460.
[Seidel 2012] Seidel, J.; Hoffmann, M.; Ellis, K.E.; Seidel, A.; Spatzal, T.; Gerhardt, S.; Elliott, S.J.; Einsle, O. MacA is a second cytochrome c peroxidase of Geobacter sulfurreducens (2012), Biochemistry, 51, 2747-2756.
[Pulcu 2012] Pulcu, G.S.; Frato, K.E.; Gupta, R.; Hsu, H.R.; Levine, G.A.; Hendrich, M.P.; Elliott, S.J. The diheme cytochrome c peroxidase from Shewanella oneidensis requires reductive activation (2012), Biochemistry, 51, 974-985.
[Volkov 2013] Volkov, A.N.; Wohlkonig, A.; Soror, S.H.; van Nuland, N.A. Expression, purification, characterization, and solution nuclear magnetic resonance study of highly deuterated yeast cytochrome C peroxidase with enhanced solubility (2013), Biochemistry, 52, 2165-2175.
[Bidwai 2013] Bidwai, A.K.; Meyen, C.; Kilheeney, H.; Wroblewski, D.; Vitello, L.B.; Erman, J.E. Apolar distal pocket mutants of yeast cytochrome c peroxidase: hydrogen peroxide reactivity and cyanide binding of the TriAla, TriVal, and TriLeu variants (2013), Biochim. Biophys. Acta, 1834, 137-148.
[Erman 2013] Erman, J.E.; Kilheeney, H.; Bidwai, A.K.; Ayala, C.E.; Vitello, L.B. Peroxygenase activity of cytochrome c peroxidase and three apolar distal heme pocket mutants: hydroxylation of 1-methoxynaphthalene (2013), BMC Biochem., 14, 19.
[DiCarlo 2011] DiCarlo, C.M.; Vitello, L.B.; Erman, J.E. Reduction potential of yeast cytochrome c peroxidase and three distal histidine mutants: dependence on pH (2011), J. Inorg. Biochem., 105, 532-537.
[Charoensuk 2011] Charoensuk, K.; Irie, A.; Lertwattanasakul, N.; Sootsuwan, K.; Thanonkeo, P.; Yamada, M. Physiological importance of cytochrome c peroxidase in ethanologenic thermotolerant Zymomonas mobilis (2011), J. Mol. Microbiol. Biotechnol., 20, 70-82.
[Jasion 2012b] Jasion, V.S.; Doukov, T.; Pineda, S.H.; Li, H.; Poulos, T.L. Crystal structure of the Leishmania major peroxidase-cytochrome c complex (2012), Proc. Natl. Acad. Sci. USA, 109, 18390-18394.
[Chinchilla 2014] Chinchilla, D.; Kilheeney, H.; Vitello, L.; Erman, J. Kinetic and equilibrium studies of acrylonitrile binding to cytochrome c peroxidase and oxidation of acrylonitrile by cytochrome c peroxidase compound I (2014), Biochem. Biophys. Res. Commun., 443, 200-204 .
[Miner 2014] Miner, K.D.; Pfister, T.D.; Hosseinzadeh, P.; Karaduman, N.; Donald, L.J.; Loewen, P.C.; Lu, Y.; Ivancich, A. Identifying the elusive sites of tyrosyl radicals in cytochrome c peroxidase implications for oxidation of substrates bound at a site remote from the heme (2014), Biochemistry, 53, 3781-3789 .
[Sterckx 2014] Sterckx, Y.G.; Volkov, A.N. Cofactor-dependent structural and binding properties of yeast cytochrome C peroxidase (2014), Biochemistry, 53, 4526-4536 .
[Page 2015] Page, T.R.; Hoffman, B.M. Control of cyclic photoinitiated electron transfer between cytochrome c peroxidase (W191F) and cytochrome c by formation of dynamic binary and ternary complexes (2015), Biochemistry, 54, 1188-1197 .
[Frato 2016] Frato, K.E.; Walsh, K.A.; Elliott, S.J. Functionally distinct bacterial cytochrome c peroxidases proceed through a common (electro)catalytic intermediate (2016), Biochemistry, 55, 125-132 .
[Field 2017] Field, M.J.; Bains, R.K.; Warren, J.J. Using an artificial tryptophan "wire" in cytochrome c peroxidase for oxidation of organic substrates (2017), Dalton Trans., 46, 11078-11083 .
[Schilder 2014] Schilder, J.; Loehr, F.; Schwalbe, H.; Ubbink, M. The cytochrome c peroxidase and cytochrome c encounter complex the other side of the story (2014), FEBS Lett., 588, 1873-1878 .
[Wolf 2018] Wolf, M.W.; Rizzolo, K.; Elliott, S.J.; Lehnert, N. Resonance Raman, electron paramagnetic resonance, and magnetic circular dichroism spectroscopic investigation of diheme cytochrome c peroxidases from Nitrosomonas europaea and Shewanella oneidensis (2018), Biochemistry, 57, 6416-6433 .
[van Son 2020] van Son, M.; Schilder, J.T.; Di Savino, A.; Blok, A.; Ubbink, M.; Huber, M. The transient complex of cytochrome c and cytochrome c peroxidase insights into the encounter complex from multifrequency EPR and NMR spectroscopy (2020), Chemphyschem, 21, 1060-1069 .